Loxoprofen (INN)
KEGG drug D08149

## Properties
- Formula: C15H18O3
- Exact mass: 246.1256
- Mol weight: 246.30

## Efficacy
- Analgesic, Anti-inflammatory, Antipyretic, COX inhibitor

## Targets
- PTGS1 (COX1)
- PTGS2 (COX2)

## Pathways of the targets
- Arachidonic acid metabolism (hsa00590)

## Class
- Anti-inflammatory
- DG01504  Nonsteroidal anti-inflammatory drug (NSAID)
- DG01908  Anti-inflammatory drug, propionic acid derivative

## Classification
- Anatomical Therapeutic Chemical (ATC) classification > M MUSCULO-SKELETAL SYSTEM > M01 ANTIINFLAMMATORY AND ANTIRHEUMATIC PRODUCTS > M01A ANTIINFLAMMATORY AND ANTIRHEUMATIC PRODUCTS, NON-STEROIDS > M01AE Propionic acid derivatives > M01AE19 Loxoprofen
- Anatomical Therapeutic Chemical (ATC) classification > M MUSCULO-SKELETAL SYSTEM > M02 TOPICAL PRODUCTS FOR JOINT AND MUSCULAR PAIN > M02A TOPICAL PRODUCTS FOR JOINT AND MUSCULAR PAIN > M02AA Antiinflammatory preparations, non-steroids for topical use > M02AA31 Loxoprofen
- Risk category of Japanese OTC drugs > First-class OTC drugs > Inorganic and organic chemicals > Loxoprofen
- Risk category of Japanese OTC drugs > Second-class OTC drugs > Inorganic and organic chemicals > Loxoprofen
- Drug groups > Anti-inflammatory > DG01504  Nonsteroidal anti-inflammatory drug (NSAID) > DG01908  Anti-inflammatory drug, propionic acid derivative > DG01251  Loxoprofen
- Target-based classification of drugs > Enzymes > Oxidoreductases (EC1) > Prostaglandin synthase > PTGS1 (COX1)
- Target-based classification of drugs > Enzymes > Oxidoreductases (EC1) > Prostaglandin synthase > PTGS2 (COX2)

## Comment
- Propionic acid derivative
- ATC code: M01AE19 M02AA31
- Chemical structure group: DG01251
- Product (DG01251): D01709<JP>

## Cross-references
- CAS: 68767-14-6
- PubChem: 96024839
- LigandBox: D08149
- NIKKAJI: J22.351D
